AMP biosynthesis via salvage pathway in Bifidobacterium longum (strain DJO10A)

Class: Purine metabolism

Sub-pathway: AMP from adenine
Step 1 of 1: Adenine phosphoribosyltransferase, gene apt (BLD_0455), UniProt B3DRY2, EC 2.4.2.7
  AMP + diphosphate = 5-phospho-alpha-D-ribose 1-diphosphate + adenine [RHEA:16609]
  Location: Cytoplasm
  Evidence for the pathway: by sequence model
